RPS24 (Homo sapiens): relations recorded in Comparative Toxicogenomics Database
Pathway Commons computed the links between genes from records about chemicals. Many just mean that two genes share a chemical or a treatment in the cited papers.

RPS24 has its expression controlled by FGF2 [PMID 37664457]; NOG [PMID 27188386].
RPS24 has its state changed by AQP7 [PMID 11972053, 32406909]; AQP9 [PMID 11972053, 19341753, 32406909]; AS3MT [PMID 28537708, 32406909]; CTSL [PMID 23968587, 32406909]; CYP2A6 [PMID 23825647]; GSTO1 [PMID 16930657, 32406909]; OGA; PNP [PMID 12928150, 19248796, 32406909]; SLCO1B1 [PMID 16479312, 32406909].
RPS24 is affected by 4,4'-sulfonyldiphenol [PMID 34186270]; Bisphenol B [PMID 34186270]; Nicotine [PMID 23825647]; Vincristine [PMID 23649840]; aristolochic acid A [PMID 33212167]; arsenite(3-) [PMID 32406909]; benzo[a]pyrene [PMID 30157460]; bisphenol A [PMID 29275510, 30903817, 33221593, 33376534, 34186270, 35041872 and 1 more]; bisphenol F [PMID 34186270]; cadmium dichloride [PMID 21457566]; chromium(6+) [PMID 30690063]; cisplatin [PMID 27392435]; cyclosporin A [PMID 20106945]; diuron [PMID 35967413]; dorsomorphin [PMID 27188386]; entinostat [PMID 26272509, 27188386]; enzyme inhibitor [PMID 23301498]; ivermectin [PMID 32959892]; ozone [PMID 35430440]; panobinostat [PMID 26272509]; paracetamol [PMID 21420995]; phenylmercury acetate [PMID 26272509, 27188386]; potassium chromate [PMID 22714537]; potassium dichromate [PMID 11678601]; ribonucleotide.
RPS24 is affected by sodium arsenite [PMID 30528433]; trichostatin A [PMID 24935251, 26272509, 27188386]; valproic acid [PMID 23179753, 23527032, 24383497, 24935251, 26272509, 27188386 and 1 more]; vorinostat [PMID 26272509].
RPS24 is in a complex with G3BP1.